Organism: Nitratiruptor sp. (strain SB155-2)

Sub-pathway: S-adenosylmethioninamine from S-adenosyl-L-methionine
Step 1 of 1: S-adenosylmethionine decarboxylase proenzyme, gene speH (NIS_1526), UniProt A6Q574, EC 4.1.1.50
  S-adenosyl-L-methionine + H(+) = S-adenosyl 3-(methylsulfanyl)propylamine + CO2 [RHEA:15981]
  Cofactors: pyruvate
  Function: Catalyzes the decarboxylation of S-adenosylmethionine to S-adenosylmethioninamine (dcAdoMet), the propylamine donor required for the synthesis of the polyamines spermine and spermidine from the diamine putrescine.
  Evidence for the pathway: by sequence model

Pathway: S-adenosylmethioninamine biosynthesis (amine and polyamine biosynthesis) in Nitratiruptor sp. (strain SB155-2).
